ROBINSON_LOW-TEMPERATURE-30M_UP
Arabidopsis thaliana, PlantGSEA

Up-regulated after 30 minutes of low temperature treatment as described in Figure 3A. (Figure S2 PubmedID:18808718)

Background Abiotic stress, including low temperature, limits the productivity and geographical distribution of plants, which has led to significant interest in understanding the complex processes that allow plants to adapt to such stresses. The wide range of physiological, biochemical and molecular changes that occur in plants exposed to low temperature require a robust global approach to studying the response. We have employed Serial Analysis of Gene Expression (SAGE) to uncover changes in the transcriptome of Arabidopsis thaliana over a time course of low temperature stress.Results Five SAGE libraries were generated from A. thaliana leaf tissue collected at time points ranging from 30 minutes to one week of low temperature treatment (4ˇăC). Over 240,000 high quality SAGE tags, corresponding to 16,629 annotated genes, provided a comprehensive survey of changes in the transcriptome in response to low temperature, from perception of the stress to acquisition of freezing tolerance. Interpretation of these Data was facilitated by representing the SAGE Data by gene identifier, allowing more robust statistical analysis, cross-platform comparisons and the identification of genes sharing common expression profiles. Simultaneous statistical calculations across all five libraries identified 920 low temperature responsive genes, only 24% of which overlapped with previous global expression analysis performed using microarrays, although similar functional categories were affected. Clustering of the differentially regulated genes facilitated the identification of novel loci correlated with the development of freezing tolerance. Analysis of their promoter sequences revealed subsets of genes that were independent of CBF and ABA regulation and could provide a mechanism for eluciDating complementary signalling pathways. The SAGE Data emphasised the complexity of the plant response, with alternate pre-mRNA processing events increasing at low temperatures and antisense transcription being repressed. Conclusion Alternate transcript processing appears to play an important role in enhancing the plasticity of the stress induced transcriptome. Novel genes and cis-acting sequences have been identified as compelling targets to allow manipulation of the plant's ability to protect against low temperature stress. The analyses performed provide a contextual framework for the interpretation of quantitative sequence tag based transcriptome analysis which will prevail with the application of next generation sequencing technology

Authors: Liming Lai and Xijin Ge
Collection: Literature

Genes (125):
MEE14, AT3G27090, AT2G43150, AT5G57480, AT1G56220, NRPA1, TCP11, STP14, TOM1, CCR1, AT4G35750, PFN2, AT1G50920, AT1G68670, AT3G52800, MLP43, BGLU44, AT1G07440, AT1G78460, AT3G58730, AT5G21090, AT5G42500, ERF7, LTP2, BT1,
AT1G78820, NADP-ME2, AT5G11090, AT3G46600, AT1G15670, AT5G40450, AT5G21020, AT3G15630, AT5G16340, PYL5, TET8, IPS1, MCCA, AT1G25275, AT4G16460, NPSN12, GAMMA CAL2, FYD, AT1G55280, XLG2, AT5G11070, AT5G14920, CAF1a, AT5G22920, KING1,
AT3G05220, EMB1303, MTO3, LBD39, ERF104, emb2184, AT1G26270, EBF1, TPP2, AT3G56130, AT5G60710, WRKY33, WRKY22, AT2G23370, FNR1, GSTF10, AT1G62600, AT1G09740, AT3G52060, ERD5, BXL1, AT2G37130, LNG2, AT4G27280, PATL2,
AT2G45520, PR4, AT4G37830, AT4G32480, AT3G53430, AT5G13140, UMAMIT38, AT1G67280, AT5G16110, EBF2, AT4G16260, AT3G17020, RD19, XTH24, AT2G31810, CNI1, HSPRO2, AT3G13410, AT3G23600, MYB51, AT2G20670, PSBY, UBC28, ATCTH, PLC2,
RTFL17, RHA3A, RAP2.2, NEK2, AT1G73660, EXL5, AT2G17880, MSD1, AKN2, SEC5A, GDH2, AT1G78040, SPX3, DYL1, AT5G46710, VAM3, 5-FCL, AT5G62280, AT5G28237, MLP34, BAM5, LBD41, MT2B, AT5G19120, PP2-A13
